Inhibition, sodium channel leads to Decreased, sodium conductance 2
Key event relationship 1242, AOP-Wiki
Upstream event: Inhibition, sodium channel
Downstream event: Decreased, sodium conductance 2

Part of:
- Sodium channel (Nav1.1) inhibition leading to population decline (AOP 197)